DESI2 (PPPDE peptidase domain containing 1)
Signalling relations curated in SPIKE. Organism: Homo sapiens.

Upstream: MYC activates (+) DESI2 by transcription regulation. MYC putative target genes [Zeller 2006, PMID 17093053]